Organism: Homo sapiens

Steps, following the curated links (steps without a link are placed after those that make their inputs):

1. Methylation reaction
dUMP + 5,10-Methylene-tetrahydro-folic acid => dTMP + 7,8-Dihydro-folic acid
Takes place in: cell
Enzyme or catalyst: TYMS
Where:
  5,10-Methylene-tetrahydro-folic acid = (6R)-5,10-methylenetetrahydrofolic acid
  7,8-Dihydro-folic acid = dihydrofolic acid
Next: step 3, step 5

2. Ligation
7,8-Dihydro-pteroic acid + ATP + L-Glutamic acid => 7,8-Dihydro-folic acid + Orthophosphate + ADP
Takes place in: cell
Enzyme or catalyst: FPGS
Next: step 3, step 5

3. Oxidation/reduction
7,8-Dihydro-folic acid + NADPH => NADP+ + Folic acid
Takes place in: cell
Enzyme or catalyst: DHFR
Next: step 4

4. Oxidation/reduction
Folic acid + NADPH => NADP+ + L-Tetrahydro-folic acid
Takes place in: cell
Enzyme or catalyst: DHFR
Next: step 9, step 13

5. Oxidation/reduction
NADPH + 7,8-Dihydro-folic acid => NADP+ + L-Tetrahydro-folic acid
Takes place in: cell
Enzyme or catalyst: DHFR
Next: step 9, step 13

6. Oxidation/reduction
NADP+ + 5-Methyl-tetrahydro-folic acid => 5,10-Methylene-tetrahydro-folic acid + NADPH
Takes place in: cell
Enzyme or catalyst: MTHFR
Next: step 8, step 7

7. Methylation reaction
NH3 + 5,10-Methylene-tetrahydro-folic acid + Dihydro-lipoylprotein => L-Tetrahydro-folic acid + S-Aminomethyl-dihydro-lipoylprotein
Takes place in: cell
Enzyme or catalyst: AMT
Where:
  S-Aminomethyl-dihydro-lipoylprotein = S(8)-aminomethyldihydrolipoylprotein
Next: step 9, step 13

8. Oxidation/reduction
NADP+ + 5,10-Methylene-tetrahydro-folic acid => NADPH + 5,10-Methenyl-tetrahydro-folic acid
Takes place in: cell
Enzyme or catalyst: MTHFD1 | MTHFD1L
Where:
  5,10-Methenyl-tetrahydro-folic acid = (6R)-5,10-methenyltetrahydrofolic acid

9. Ligation
L-Tetrahydro-folic acid + Folic acid + ATP => ADP + 10-Formyl-tetrahydro-folic acid + Orthophosphate
Takes place in: cell
Enzyme or catalyst: MTHFD1L | MTHFD1
Next: step 10, step 12, step 11

10. Oxidation/reduction
NADP+ + 10-Formyl-tetrahydro-folic acid + CO2 => L-Tetrahydro-folic acid + NADPH + H2O
Takes place in: cell
Enzyme or catalyst: FTHFD (ALDH1L1)
Next: step 9, step 13

11. Methylation reaction
5'-Phospho-ribosyl-4-carboxamido-5-amino-imidazole + 10-Formyl-tetrahydro-folic acid => L-Tetrahydro-folic acid + 5'-Phospho-ribosyl-4-carboxamido-5-formamido-imidazole
Takes place in: cell
Enzyme or catalyst: ATIC
Where:
  5'-Phospho-ribosyl-4-carboxamido-5-amino-imidazole = AICA ribonucleotide
  5'-Phospho-ribosyl-4-carboxamido-5-formamido-imidazole = 5-formamido-1-(5-phospho-D-ribosyl)imidazole-4-carboxamide
Next: step 9, step 13

12. Methylation reaction
10-Formyl-tetrahydro-folic acid + 5'-Phospho-ribosyl-glycinamide => 5'-Phospho-ribosyl-N-formyl-glycinamide + L-Tetrahydro-folic acid
Takes place in: cell
Enzyme or catalyst: GART
Where:
  5'-Phospho-ribosyl-glycinamide = N(1)-(5-phospho-D-ribosyl)glycinamide
  5'-Phospho-ribosyl-N-formyl-glycinamide = N(2)-formyl-N(1)-(5-phospho-D-ribosyl)glycinamide
Next: step 9, step 13

13. Ligation
ATP + L-Tetrahydro-folic acid + L-Glutamic acid => Tetrahydrofolyl-[Glu] + Orthophosphate + ADP
Takes place in: cell
Enzyme or catalyst: FPGS
Where:
  Tetrahydrofolyl-[Glu] = tetrahydrofolyl-poly(glutamic acid) macromolecule

14. Hydrolysis
GTP + H2O => 2-Amino-4-hydroxy-6-(erythro-1,2,3-trihydroxypropyl)-dihydro-pteridine triphosphate + Folic acid
Takes place in: cell
Enzyme or catalyst: GCH1
Where:
  2-Amino-4-hydroxy-6-(erythro-1,2,3-trihydroxypropyl)-dihydro-pteridine triphosphate = 7,8-dihydroneopterin 3'-triphosphate
Next: step 15

15. Lyase process
2-Amino-4-hydroxy-6-(erythro-1,2,3-trihydroxypropyl)-dihydro-pteridine triphosphate => Triphosphate + 6-Pyruvoyl-5,6,7,8-tetrahydro-pterin
Takes place in: cell
Enzyme or catalyst: PTS
Where:
  6-Pyruvoyl-5,6,7,8-tetrahydro-pterin = dyspropterin
Next: step 16

16. Oxidation/reduction
6-Pyruvoyl-5,6,7,8-tetrahydro-pterin + 2 NADPH => 2 NADP+ + 5,6,7,8-Tetrahydro-biopterin
Takes place in: cell
Enzyme or catalyst: SPR

17. Oxidation/reduction
6,7-Dihydro-biopterin + NADPH => 5,6,7,8-Tetrahydro-biopterin + NADP+
Takes place in: cell
Enzyme or catalyst: QDPR

18. Ligation
ATP + 5-Formyl-tetrahydro-folic acid => 5,10-Methenyl-tetrahydro-folic acid + ADP + Orthophosphate
Takes place in: cell
Enzyme or catalyst: MTHFS

19. Methylation reaction
5-Methyl-tetrahydro-folic acid + L-Homocysteine => L-Tetrahydro-folic acid + L-Methionine
Takes place in: cell
Enzyme or catalyst: MTR

Members (sub-pathways included) (20): ALDH1L1, AMT, ATIC, DHFR, FPGS, FTCD, GART, GCH1, MTHFD1, MTHFD1L, MTHFD2, MTHFR, MTHFS, MTR, PTS, QDPR, SHMT1, SHMT2, SPR, TYMS

Pathway: Folate metabolism ( Folate metabolism )
INOH (Pathway Commons 12) MI0024541; GO: folic acid metabolic process (GO:0046655)

Contains the pathways:
- NAD+ + 5,10-Methylene-tetrahydro-folic acid = NADH + 5,10-Methenyl-tetrahydro-folic acid ( Folate metabolism ) (followed by: ; )
- L-Tetrahydro-folic acid + L-Serine = 5,10-Methylene-tetrahydro-folic acid + Glycine + H2O ( Folate metabolism ) (followed by: ; ; )
- 5,10-Methenyl-tetrahydro-folic acid + H2O = 10-Formyl-tetrahydro-folic acid ( Folate metabolism ) (followed by: ; ; )
- 5-Formimino-tetrahydro-folic acid + L-Glutamic acid = L-Tetrahydro-folic acid + N-Formimino-L-glutamic acid ( Folate metabolism ) (followed by: ; )
- 5-Formimino-tetrahydro-folic acid = 5,10-Methenyl-tetrahydro-folic acid + NH3 ( Folate metabolism )